MetaCyc pathway: acetan biosynthesis

14 reactions in ModelSEED biochemistry, ordered through shared intermediates.

1. rxn22138 | GumD | di-trans,poly-cis-Undecaprenyl phosphate + UDP-GLUCOSE <=> UMP + alpha-D-glucopyranosyl-diphosphoundecaprenol | EC 2.7.8.31
2. rxn22140 | alpha-D-glucopyranosyl-diphosphoundecaprenol glucosyltransferase | alpha-D-glucopyranosyl-diphosphoundecaprenol + UDP-GLUCOSE <=> UDP + H+ + D-Glc-beta-(1,4)-Glc-alpha-1-diphosphoundecaprenol | EC 2.4.1.-; dG'0 -2.1 +/- 0.5 kcal/mol (eQuilibrator)
3. rxn22135 | GDP-mannose:D-Glc-beta-(1->4)-Glc-alpha-1-diphospho-ditrans,octacis-undecaprenol 3-alpha-mannosyltransferase | GDP-mannose + D-Glc-beta-(1,4)-Glc-alpha-1-diphosphoundecaprenol <=> GDP + H+ + D-Man-alpha-(1,3)-D-Glc-beta-(1,4)-Glc-alpha-1-diphosphoundecaprenol | EC 2.4.1.252
4. rxn22137 | UDP-glucuronate:D-Man-alpha-(1->3)-D-Glc-beta-(1->4)-D-Glc-alpha-1-diphospho-ditrans,octacis-undecaprenol beta-1,2-glucuronyltransferase | UDPglucuronate + D-Man-alpha-(1,3)-D-Glc-beta-(1,4)-Glc-alpha-1-diphosphoundecaprenol <=> UDP + H+ + GlcA-beta-(1,2)-D-Man-alpha-(1,3)-D-Glc-beta-(1,4)-Glc-alpha-1-diphosphoundecaprenol | EC 2.4.1.264; dG'0 -1.3 +/- 0.6 kcal/mol (eQuilibrator)
5. rxn22154 | beta-D-glucoronate-(1,2)-alpha-D-mannosyl-(1,3)-beta-D-glucosyl-(1,4)-alpha-D-glucosyl-diphosphoundecaprenol glucosyltransferase | GlcA-beta-(1,2)-D-Man-alpha-(1,3)-D-Glc-beta-(1,4)-Glc-alpha-1-diphosphoundecaprenol + UDP-GLUCOSE <=> UDP + H+ + Glc-alpha-(1,4)-GlcA-beta-(1,2)-D-Man-alpha-(1,3)-D-Glc-beta-(1,4)-Glc-alpha-1-diphosphoundecaprenol | dG'0 -2.1 +/- 0.5 kcal/mol (eQuilibrator)
6. rxn22156 | alpha-D-glucosyl-(1,2)-beta-D-glucoronate-(1,2)-alpha-D-mannosyl-(1,3)-beta-D-glucosyl-(1,4)-alpha-D-glucosyl-diphosphoundecaprenol glucosyltransferase | Glc-alpha-(1,4)-GlcA-beta-(1,2)-D-Man-alpha-(1,3)-D-Glc-beta-(1,4)-Glc-alpha-1-diphosphoundecaprenol + UDP-GLUCOSE <=> UDP + H+ + Glc-beta-(1,6)-Glc-alpha-(1,4)-GlcA-beta-(1,2)-D-Man-alpha-(1,3)-D-Glc-beta-(1,4)-Glc-alpha-1-diphosphoundecaprenol | dG'0 -3.6 +/- 0.5 kcal/mol (eQuilibrator)
7. rxn22158 | beta-D-glucosyl-(1,6)-alpha-D-glucosyl-(1,2)-beta-D-glucoronate-(1,2)-alpha-D-mannosyl-(1,3)-beta-D-glucosyl-(1,4)-alpha-D-glucosyl-diphosphoundecaprenol rhamnosyltransferase | dTDP-rhamnose + Glc-beta-(1,6)-Glc-alpha-(1,4)-GlcA-beta-(1,2)-D-Man-alpha-(1,3)-D-Glc-beta-(1,4)-Glc-alpha-1-diphosphoundecaprenol <=> H+ + dTDP + L-Rha-beta-(1,6)-Glc-beta-(1,6)-Glc-alpha-(1,4)-GlcA-beta-(1,2)-D-Man-alpha-(1,3)-D-Glc-beta-(1,4)-Glc-alpha-1-diphosphoundecaprenol | dG'0 -5.5 +/- 0.7 kcal/mol (eQuilibrator)
8. rxn22159 | beta-L-rhamnosyl-(1,6)-beta-D-glucosyl-(1,6)-alpha-D-glucosyl-(1,2)-beta-D-glucoronate-(1,2)-alpha-D-mannosyl-(1,3)-beta-D-glucosyl-(1,4)-alpha-D-glucosyl-diphosphoundecaprenol mannosyl:acertyl transferase | Acetyl-CoA + L-Rha-beta-(1,6)-Glc-beta-(1,6)-Glc-alpha-(1,4)-GlcA-beta-(1,2)-D-Man-alpha-(1,3)-D-Glc-beta-(1,4)-Glc-alpha-1-diphosphoundecaprenol <=> CoA + L-Rha-beta-(1,6)-Glc-beta-(1,6)-Glc-alpha-(1,4)-GlcA-beta-(1,2)-NAc-D-Man-alpha-(1,3)-D-Glc-beta-(1,4)-Glc-alpha-1-diphosphoundecaprenol | dG'0 0.1 +/- 0.6 kcal/mol (eQuilibrator)
9. rxn22160 | RXN-11809.c | Acetyl-CoA + L-Rha-beta-(1,6)-Glc-beta-(1,6)-Glc-alpha-(1,4)-GlcA-beta-(1,2)-NAc-D-Man-alpha-(1,3)-D-Glc-beta-(1,4)-Glc-alpha-1-diphosphoundecaprenol <=> CoA + L-Rha-beta-(1,6)-Glc-beta-(1,6)-Glc-alpha-(1,4)-GlcA-beta-(1,2)-NAc-D-Man-alpha-(1,3)-D-Glc-beta-(1,4)-Nac-Glc-alpha-1-diphosphoundecaprenol | dG'0 0.1 +/- 0.6 kcal/mol (eQuilibrator)
10. rxn22162 | RXN-11810.c | L-Rha-beta-(1,6)-Glc-beta-(1,6)-Glc-alpha-(1,4)-GlcA-beta-(1,2)-NAc-D-Man-alpha-(1,3)-D-Glc-beta-(1,4)-Nac-Glc-alpha-1-diphosphoundecaprenol <=> Bactoprenyl diphosphate + Acetan
11. rxn37093 | GumD | UDP-glucose + di-trans,poly-cis-Undecaprenyl phosphate <=> UMP + alpha-D-glucopyranosyl-diphosphoundecaprenol | EC 2.7.8.31
12. rxn37094 | alpha-D-glucopyranosyl-diphosphoundecaprenol glucosyltransferase | UDP-glucose + alpha-D-glucopyranosyl-diphosphoundecaprenol <=> UDP + H+ + D-Glc-beta-(1,4)-Glc-alpha-1-diphosphoundecaprenol | EC 2.4.1.-; dG'0 -1.4 +/- 0.6 kcal/mol (eQuilibrator)
13. rxn37095 | beta-D-glucoronate-(1,2)-alpha-D-mannosyl-(1,3)-beta-D-glucosyl-(1,4)-alpha-D-glucosyl-diphosphoundecaprenol glucosyltransferase | UDP-glucose + GlcA-beta-(1,2)-D-Man-alpha-(1,3)-D-Glc-beta-(1,4)-Glc-alpha-1-diphosphoundecaprenol <=> UDP + H+ + Glc-alpha-(1,4)-GlcA-beta-(1,2)-D-Man-alpha-(1,3)-D-Glc-beta-(1,4)-Glc-alpha-1-diphosphoundecaprenol | dG'0 -1.4 +/- 0.6 kcal/mol (eQuilibrator)
14. rxn37096 | alpha-D-glucosyl-(1,2)-beta-D-glucoronate-(1,2)-alpha-D-mannosyl-(1,3)-beta-D-glucosyl-(1,4)-alpha-D-glucosyl-diphosphoundecaprenol glucosyltransferase | UDP-glucose + Glc-alpha-(1,4)-GlcA-beta-(1,2)-D-Man-alpha-(1,3)-D-Glc-beta-(1,4)-Glc-alpha-1-diphosphoundecaprenol <=> UDP + H+ + Glc-beta-(1,6)-Glc-alpha-(1,4)-GlcA-beta-(1,2)-D-Man-alpha-(1,3)-D-Glc-beta-(1,4)-Glc-alpha-1-diphosphoundecaprenol | dG'0 -3.0 +/- 0.6 kcal/mol (eQuilibrator)

Classes: Polysaccharide Biosynthesis; Glycan Biosynthesis; Glycan Pathways; Carbohydrate Biosynthesis